Thiourea
Homo sapiens, Comparative Toxicogenomics Database, MeSH D013890

Thiourea analog results in decreased activity of protein:
- CA1, CA2 (PMID 28117934)

Interactions in context:
- Thiourea inhibits the reaction [[cupric chloride co-treated with di(2-picolyl)amine-3(bromoacetyl)coumarin] results in increased expression of BAX protein] (PMID 29803612)
- Thiourea inhibits the reaction [[cupric chloride co-treated with di(2-picolyl)amine-3(bromoacetyl)coumarin] results in increased activity of CASP3 protein] (PMID 29803612)
- Thiourea inhibits the reaction [cadmium acetate results in increased secretion of CXCL8 protein] (PMID 27427241)
- Thiourea inhibits the reaction [Particulate Matter results in increased expression of CXCL8 mRNA] (PMID 26160521)
- Thiourea inhibits the reaction [sodium arsenite results in increased secretion of CXCL8 protein] (PMID 27427241)
- Thiourea inhibits the reaction [Vehicle Emissions results in increased expression of CXCL8 mRNA] (PMID 26160521)
- Thiourea inhibits the reaction [zinc chloride results in increased secretion of CXCL8 protein] (PMID 27427241)
- FMO2 protein results in increased metabolism of Thiourea (PMID 12214664)
- Buthionine Sulfoximine inhibits the reaction [FMO3 protein results in increased susceptibility to Thiourea] (PMID 12093470)
- FMO3 protein results in increased susceptibility to Thiourea (PMID 12093470)
- Thiourea inhibits the reaction [cadmium acetate results in increased secretion of IL6 protein] (PMID 27427241)
- Thiourea inhibits the reaction [Particulate Matter results in increased expression of IL6 mRNA] (PMID 26160521)
- Thiourea inhibits the reaction [sodium arsenite results in increased secretion of IL6 protein] (PMID 27427241)
- Thiourea inhibits the reaction [Vehicle Emissions results in increased expression of IL6 mRNA] (PMID 26160521)
- Thiourea inhibits the reaction [zinc chloride results in increased secretion of IL6 protein] (PMID 27427241)
- Thiourea inhibits the reaction [[cupric chloride co-treated with di(2-picolyl)amine-3(bromoacetyl)coumarin] results in increased expression of TP53 protein] (PMID 29803612)

Effects on cell and tissue processes:
- Thiourea inhibits the reaction [[cupric chloride co-treated with di(2-picolyl)amine-3(bromoacetyl)coumarin] results in increased apoptotic DNA fragmentation], in Lymphocytes (PMID 29803612)
- Thiourea inhibits the reaction [[cupric chloride co-treated with di(2-picolyl)amine-3(bromoacetyl)coumarin] results in increased apoptotic process], in Lymphocytes (PMID 29803612)
- Thiourea inhibits the reaction [[cupric chloride co-treated with di(2-picolyl)amine-3(bromoacetyl)coumarin] results in decreased cell population proliferation], in MCF-7 Cells (PMID 29803612)
- Thiourea inhibits the reaction [[cupric chloride co-treated with di(2-picolyl)amine-3(bromoacetyl)coumarin] results in decreased cell population proliferation], in HCT116 Cells (PMID 29803612)
- Thiourea inhibits the reaction [[cupric chloride co-treated with di(2-picolyl)amine-3(bromoacetyl)coumarin] results in decreased cell population proliferation], in Lymphocytes (PMID 29803612)
- Thiourea affects the reaction [9,10-phenanthrenequinone affects cellular metabolic process], in Skin, Cell Line, Tumor (PMID 32493877)
- Thiourea inhibits the reaction [[cupric chloride co-treated with di(2-picolyl)amine-3(bromoacetyl)coumarin] results in increased cellular response to DNA damage stimulus], in Lymphocytes (PMID 29803612)
- Thiourea inhibits the reaction [[cupric chloride co-treated with di(2-picolyl)amine-3(bromoacetyl)coumarin] results in increased lipid catabolic process], in Lymphocytes (PMID 29803612)
- Thiourea inhibits the reaction [[cupric chloride co-treated with di(2-picolyl)amine-3(bromoacetyl)coumarin] affects plasma membrane organization], in Lymphocytes (PMID 29803612)
- Thiourea results in decreased positive regulation of natural killer cell mediated cytotoxicity, in Killer Cells, Natural, Cells, Cultured (PMID 6694728)
- Thiourea inhibits the reaction [[cupric chloride co-treated with di(2-picolyl)amine-3(bromoacetyl)coumarin] results in increased protein oxidation], in Lymphocytes (PMID 29803612)
- Thiourea inhibits the reaction [[cupric chloride co-treated with di(2-picolyl)amine-3(bromoacetyl)coumarin] affects regulation of mitochondrial membrane potential], in Lymphocytes (PMID 29803612)
